Organism: Pseudomonas aeruginosa PAO1
Location: Cytoplasmic
Specific function: DNA binding

Gene Ontology
Function: DNA binding

Protein: probable transcriptional regulator (PA2957)